Relations of Homo sapiens 3-O-beta-D-galactopyranosyl-sn-glycerol in Recon X, through Pathway Commons
These relations were computed from reaction records, so a cited paper may support only one of the underlying steps.

3-O-beta-D-galactopyranosyl-sn-glycerol is produced from D-galactopyranose [PMID 3569296]; glycerol [PMID 3569296].
3-O-beta-D-galactopyranosyl-sn-glycerol is used to produce D-galactopyranose [PMID 3569296]; glycerol [PMID 3569296].